EC 2.5.1.B45: 8-prenyltransferase (BRENDA)

Protein in Hypericum sampsonii: A0A3S5HJL9, A0A451ENJ9 [Nagia 2019]
Substrates and products in Hypericum sampsonii: dimethylallyl diphosphate + 1,3,6,7-tetrahydroxy-8-prenylxanthone -> diphosphate + patulone (100% activity with isoform PTpat) [Nagia 2019]; dimethylallyl diphosphate + 1,3,6,7-tetrahydroxyxanthone -> diphosphate + 1,3,6,7-tetrahydroxy-8-prenylxanthone (100% activity with isoform PT8px) [Nagia 2019]; dimethylallyl diphosphate + 1,3,6,7-tetrahydroxyxanthone -> diphosphate + 1,3,6,7-tetrahydroxy-8-prenylxanthone (4.6% activity with isoform PTpat) [Nagia 2019]
Metals and ions in Hypericum sampsonii: Mg2+ (6 mM used in assay conditions) [Nagia 2019]
KM in Hypericum sampsonii: 0.0158 mM for dimethylallyl diphosphate (isoform PT8px, at pH 7.0 and 37°C) [Nagia 2019]; 0.0237 mM for dimethylallyl diphosphate (isoform PTpat, at pH 7.5 and 37°C) [Nagia 2019]; 0.0532 mM for 1,3,6,7-tetrahydroxyxanthone (isoform PT8px, at pH 7.0 and 37°C) [Nagia 2019]; 0.0736 mM for 1,3,6,7-tetrahydroxy-8-prenylxanthone (isoform PTpat, at pH 7.5 and 37°C) [Nagia 2019]; 0.0838 mM for 1,3,6,7-tetrahydroxy-8-prenylxanthone (isoform PT8px, at pH 7.0 and 37°C) [Nagia 2019]; 0.2 mM for 1,3,6,7-tetrahydroxyxanthone (isoform PTpat, at pH 7.5 and 37°C) [Nagia 2019]
Localisation in Hypericum sampsonii: chloroplast envelope [Nagia 2019]; membrane [Nagia 2019]
Source tissue in Hypericum sampsonii: seedling [Nagia 2019]
pH optimum in Hypericum sampsonii: 7-7.5 [Nagia 2019]
Temperature optimum in Hypericum sampsonii: 35-40 °C [Nagia 2019]
Cloning in Hypericum sampsonii: expressed in Saccharomyces cerevisiae strain InvSc1 [Nagia 2019]
Names used in Hypericum sampsonii: apT [Nagia 2019]; aromatic prenyltransferase [Nagia 2019]; PT8px (isoform) [Nagia 2019]; PTpat (isoform) [Nagia 2019]

Protein in Hypericum calycinum: A0A3Q8S421, A0A3S8RK07 [Nagia 2019]
Substrates and products in Hypericum calycinum: dimethylallyl diphosphate + 1,3,6,7-tetrahydroxy-8-prenylxanthone -> diphosphate + patulone [Nagia 2019]; dimethylallyl diphosphate + 1,3,6,7-tetrahydroxyxanthone -> diphosphate + 1,3,6,7-tetrahydroxy-8-prenylxanthone [Nagia 2019]
Metals and ions in Hypericum calycinum: Mg2+ (6 mM used in assay conditions) [Nagia 2019]
Localisation in Hypericum calycinum: chloroplast envelope [Nagia 2019]; membrane [Nagia 2019]
Source tissue in Hypericum calycinum: seedling [Nagia 2019]
pH optimum in Hypericum calycinum: 7-7.5 [Nagia 2019]
Temperature optimum in Hypericum calycinum: 35-40 °C [Nagia 2019]
Cloning in Hypericum calycinum: expressed in Nicotiana benthamiana [Nagia 2019]
Names used in Hypericum calycinum: apT [Nagia 2019]; aromatic prenyltransferase [Nagia 2019]; PT8px (isoform) [Nagia 2019]; PTpat (isoform) [Nagia 2019]

References:
[Nagia 2019] Nagia, M.; Gaid, M.; Biedermann, E.; Fiesel, T.; El-Awaad, I.; Haensch, R.; Wittstock, U.; Beerhues, L. Sequential regiospecific gem-diprenylation of tetrahydroxyxanthone by prenyltransferases from Hypericum sp. (2019), New Phytol., 222, 318-334 .